Reaction: tetracosanoate + CoA = tetracosanoyl-CoA  (n-C24:0CoA) + H2O
Not balanced or not checked.

The same reaction in each source database:
- ModelSEED: H2O + tetracosanoyl-CoA  (n-C24:0CoA) = CoA + H+ + tetracosanoate

Names: peroxisomal acyl-CoA thioesterase; PTE12x; acyl-CoA thioesterase

Source identifiers: ModelSEED rxn30427
MetaNetX MNXR179213
